Pathway: gluconeogenesis
Organism: Chlorobium phaeobacteroides (strain DSM 266 / SMG 266 / 2430)

Class: Carbohydrate biosynthesis

Member: Glucose-6-phosphate isomerase, gene pgi (Cpha266_1095), UniProt A1BFF9, EC 5.3.1.9
  alpha-D-glucose 6-phosphate = beta-D-fructose 6-phosphate [RHEA:11816]
  Location: Cytoplasm
  Function: Catalyzes the reversible isomerization of glucose-6-phosphate to fructose-6-phosphate.
  Evidence for the pathway: by sequence model
Member: Triosephosphate isomerase, gene tpiA (Cpha266_1852), UniProt A1BHJ1, EC 5.3.1.1
  D-glyceraldehyde 3-phosphate = dihydroxyacetone phosphate [RHEA:18585]
  Location: Cytoplasm
  Evidence for the pathway: by sequence model
